Inulin (part 3 of 9)
Mus musculus, Comparative Toxicogenomics Database, MeSH D007444

- [perfluorooctane sulfonic acid co-treated with Inulin] results in increased expression of CYP2C54 mRNA (PMID 36331819)
- [perfluorooctane sulfonic acid co-treated with Inulin] results in increased expression of CYP2C55 mRNA (PMID 36331819)
- [perfluorooctane sulfonic acid co-treated with Inulin] results in increased expression of CYP2C65 mRNA (PMID 36331819)
- [perfluorooctane sulfonic acid co-treated with Inulin] results in increased expression of CYP2C66 mRNA (PMID 36331819)
- [perfluorooctane sulfonic acid co-treated with Inulin] results in decreased expression of CYP2C68 mRNA (PMID 36331819)
- [perfluorooctane sulfonic acid co-treated with Inulin] results in decreased expression of CYP2C69 mRNA (PMID 36331819)
- [perfluorooctane sulfonic acid co-treated with Inulin] results in decreased expression of CYP2C70 mRNA (PMID 36331819)
- [perfluorooctane sulfonic acid co-treated with Inulin] results in increased expression of CYP2D10 mRNA (PMID 36331819)
- [perfluorooctane sulfonic acid co-treated with Inulin] results in increased expression of CYP2D12 mRNA (PMID 36331819)
- [perfluorooctane sulfonic acid co-treated with Inulin] results in increased expression of CYP2D22 mRNA (PMID 36331819)
- [perfluorooctane sulfonic acid co-treated with Inulin] results in increased expression of CYP2D41-PS mRNA (PMID 36331819)
- [perfluorooctane sulfonic acid co-treated with Inulin] results in decreased expression of CYP2F2 mRNA (PMID 36331819)
- [perfluorooctane sulfonic acid co-treated with Inulin] results in increased expression of CYP2G1 mRNA (PMID 36331819)
- [perfluorooctane sulfonic acid co-treated with Inulin] results in increased expression of CYP2J6 mRNA (PMID 36331819)
- [perfluorooctane sulfonic acid co-treated with Inulin] results in increased expression of CYP2R1 mRNA (PMID 36331819)
- [perfluorooctane sulfonic acid co-treated with Inulin] results in decreased expression of CYP39A1 mRNA (PMID 36331819)
- [perfluorooctane sulfonic acid co-treated with Inulin] results in increased expression of CYP3A11 mRNA (PMID 36331819)
- [perfluorooctane sulfonic acid co-treated with Inulin] results in increased expression of CYP3A13 mRNA (PMID 36331819)
- [perfluorooctane sulfonic acid co-treated with Inulin] results in increased expression of CYP3A25 mRNA (PMID 36331819)
- [perfluorooctane sulfonic acid co-treated with Inulin] results in increased expression of CYP3A59 mRNA (PMID 36331819)
- [perfluorooctane sulfonic acid co-treated with Inulin] results in increased expression of CYP4A10 mRNA (PMID 36331819)
- [perfluorooctane sulfonic acid co-treated with Inulin] results in increased expression of CYP4A12A mRNA (PMID 36331819)
- [perfluorooctane sulfonic acid co-treated with Inulin] results in increased expression of CYP4A12B mRNA (PMID 36331819)
- [perfluorooctane sulfonic acid co-treated with Inulin] results in increased expression of CYP4A14 mRNA (PMID 36331819)
- [perfluorooctane sulfonic acid co-treated with Inulin] results in increased expression of CYP4A31 mRNA (PMID 36331819)
- [perfluorooctane sulfonic acid co-treated with Inulin] results in increased expression of CYP4A32 mRNA (PMID 36331819)
- [perfluorooctane sulfonic acid co-treated with Inulin] results in decreased expression of CYP4F14 mRNA (PMID 36331819)
- [perfluorooctane sulfonic acid co-treated with Inulin] results in increased expression of CYP4F15 mRNA (PMID 36331819)
- [perfluorooctane sulfonic acid co-treated with Inulin] results in increased expression of D2HGDH mRNA (PMID 36331819)
- [perfluorooctane sulfonic acid co-treated with Inulin] results in decreased expression of DAPK1 mRNA (PMID 36331819)
- [perfluorooctane sulfonic acid co-treated with Inulin] results in increased expression of DBI mRNA (PMID 36331819)
- [perfluorooctane sulfonic acid co-treated with Inulin] results in increased expression of DCAF12 mRNA (PMID 36331819)
- [perfluorooctane sulfonic acid co-treated with Inulin] results in increased expression of DCAF12L1 mRNA (PMID 36331819)
- [perfluorooctane sulfonic acid co-treated with Inulin] results in decreased expression of DCAKD mRNA (PMID 36331819)
- [perfluorooctane sulfonic acid co-treated with Inulin] results in decreased expression of DCBLD1 mRNA (PMID 36331819)
- [perfluorooctane sulfonic acid co-treated with Inulin] results in decreased expression of DCN mRNA (PMID 36331819)
- [perfluorooctane sulfonic acid co-treated with Inulin] results in increased expression of DCTPP1 mRNA (PMID 36331819)
- [perfluorooctane sulfonic acid co-treated with Inulin] results in decreased expression of DCUN1D2 mRNA (PMID 36331819)
- [perfluorooctane sulfonic acid co-treated with Inulin] results in increased expression of DCUN1D4 mRNA (PMID 36331819)
- [perfluorooctane sulfonic acid co-treated with Inulin] results in increased expression of DDAH1 mRNA (PMID 36331819)
- [perfluorooctane sulfonic acid co-treated with Inulin] results in decreased expression of DDHD1 mRNA (PMID 36331819)
- [perfluorooctane sulfonic acid co-treated with Inulin] results in increased expression of DDHD2 mRNA (PMID 36331819)
- [perfluorooctane sulfonic acid co-treated with Inulin] results in decreased expression of DDIT4L mRNA (PMID 36331819)
- [perfluorooctane sulfonic acid co-treated with Inulin] results in decreased expression of DDR1 mRNA (PMID 36331819)
- [perfluorooctane sulfonic acid co-treated with Inulin] results in decreased expression of DDR2 mRNA (PMID 36331819)
- [perfluorooctane sulfonic acid co-treated with Inulin] results in decreased expression of DDX17 mRNA (PMID 36331819)
- [perfluorooctane sulfonic acid co-treated with Inulin] results in decreased expression of DDX39 mRNA (PMID 36331819)
- [perfluorooctane sulfonic acid co-treated with Inulin] results in increased expression of DECR1 mRNA (PMID 36331819)
- [perfluorooctane sulfonic acid co-treated with Inulin] results in decreased expression of DENND4A mRNA (PMID 36331819)
- [perfluorooctane sulfonic acid co-treated with Inulin] results in decreased expression of DEPP1 mRNA (PMID 36331819)
- [perfluorooctane sulfonic acid co-treated with Inulin] results in increased expression of DERA mRNA (PMID 36331819)
- [perfluorooctane sulfonic acid co-treated with Inulin] results in decreased expression of DES mRNA (PMID 36331819)
- [perfluorooctane sulfonic acid co-treated with Inulin] results in decreased expression of DESI2 mRNA (PMID 36331819)
- [perfluorooctane sulfonic acid co-treated with Inulin] results in decreased expression of DGKA mRNA (PMID 36331819)
- [perfluorooctane sulfonic acid co-treated with Inulin] results in increased expression of DGLUCY mRNA (PMID 36331819)
- [perfluorooctane sulfonic acid co-treated with Inulin] results in increased expression of DGUOK mRNA (PMID 36331819)
- [perfluorooctane sulfonic acid co-treated with Inulin] results in increased expression of DHFR mRNA (PMID 36331819)
- [perfluorooctane sulfonic acid co-treated with Inulin] results in increased expression of DHRS4 mRNA (PMID 36331819)
- [perfluorooctane sulfonic acid co-treated with Inulin] results in increased expression of DHRS7 mRNA (PMID 36331819)
- [perfluorooctane sulfonic acid co-treated with Inulin] results in increased expression of DHRS7B mRNA (PMID 36331819)
- [perfluorooctane sulfonic acid co-treated with Inulin] results in decreased expression of DHX30 mRNA (PMID 36331819)
- [perfluorooctane sulfonic acid co-treated with Inulin] results in decreased expression of DIAPH1 mRNA (PMID 36331819)
- [perfluorooctane sulfonic acid co-treated with Inulin] results in decreased expression of DIDO1 mRNA (PMID 36331819)
- [perfluorooctane sulfonic acid co-treated with Inulin] results in decreased expression of DIO1 mRNA (PMID 36331819)
- [perfluorooctane sulfonic acid co-treated with Inulin] results in decreased expression of DIS3L mRNA (PMID 36331819)
- [perfluorooctane sulfonic acid co-treated with Inulin] results in decreased expression of DKK3 mRNA (PMID 36331819)
- [perfluorooctane sulfonic acid co-treated with Inulin] results in decreased expression of DLG1 mRNA (PMID 36331819)
- [perfluorooctane sulfonic acid co-treated with Inulin] results in decreased expression of DLK1 mRNA (PMID 36331819)
- [perfluorooctane sulfonic acid co-treated with Inulin] results in decreased expression of DMGDH mRNA (PMID 36331819)
- [perfluorooctane sulfonic acid co-treated with Inulin] results in increased expression of DMPK mRNA (PMID 36331819)
- [perfluorooctane sulfonic acid co-treated with Inulin] results in decreased expression of DNA2 mRNA (PMID 36331819)
- [perfluorooctane sulfonic acid co-treated with Inulin] results in increased expression of DNAJB13 mRNA (PMID 36331819)
- [perfluorooctane sulfonic acid co-treated with Inulin] results in decreased expression of DNAJC22 mRNA (PMID 36331819)
- [perfluorooctane sulfonic acid co-treated with Inulin] results in increased expression of DNASE1 mRNA (PMID 36331819)
- [perfluorooctane sulfonic acid co-treated with Inulin] results in increased expression of DNASE2A mRNA (PMID 36331819)
- [perfluorooctane sulfonic acid co-treated with Inulin] results in decreased expression of DNASE2B mRNA (PMID 36331819)
- [perfluorooctane sulfonic acid co-treated with Inulin] results in increased expression of DNLZ mRNA (PMID 36331819)
- [perfluorooctane sulfonic acid co-treated with Inulin] results in decreased expression of DNTT mRNA (PMID 36331819)
- [perfluorooctane sulfonic acid co-treated with Inulin] results in increased expression of DOCK8 mRNA (PMID 36331819)
- [perfluorooctane sulfonic acid co-treated with Inulin] results in increased expression of DOCK9 mRNA (PMID 36331819)
- [perfluorooctane sulfonic acid co-treated with Inulin] results in decreased expression of DOT1L mRNA (PMID 36331819)
- [perfluorooctane sulfonic acid co-treated with Inulin] results in decreased expression of DPEP1 mRNA (PMID 36331819)
- [perfluorooctane sulfonic acid co-treated with Inulin] results in decreased expression of DPF1 mRNA (PMID 36331819)
- [perfluorooctane sulfonic acid co-treated with Inulin] results in increased expression of DPF3 mRNA (PMID 36331819)
- [perfluorooctane sulfonic acid co-treated with Inulin] results in increased expression of DPH5 mRNA (PMID 36331819)
- [perfluorooctane sulfonic acid co-treated with Inulin] results in increased expression of DPP7 mRNA (PMID 36331819)
- [perfluorooctane sulfonic acid co-treated with Inulin] results in decreased expression of DPP9 mRNA (PMID 36331819)
- [perfluorooctane sulfonic acid co-treated with Inulin] results in decreased expression of DPT mRNA (PMID 36331819)
- [perfluorooctane sulfonic acid co-treated with Inulin] results in decreased expression of DPY19L1 mRNA (PMID 36331819)
- [perfluorooctane sulfonic acid co-treated with Inulin] results in increased expression of DRAM2 mRNA (PMID 36331819)
- [perfluorooctane sulfonic acid co-treated with Inulin] results in increased expression of DTD2 mRNA (PMID 36331819)
- [perfluorooctane sulfonic acid co-treated with Inulin] results in decreased expression of DTNB mRNA (PMID 36331819)
- [perfluorooctane sulfonic acid co-treated with Inulin] results in decreased expression of DTX3L mRNA (PMID 36331819)
- [perfluorooctane sulfonic acid co-treated with Inulin] results in increased expression of DUS1L mRNA (PMID 36331819)
- [perfluorooctane sulfonic acid co-treated with Inulin] results in increased expression of DUT mRNA (PMID 36331819)
- [perfluorooctane sulfonic acid co-treated with Inulin] results in decreased expression of DYNC1H1 mRNA (PMID 36331819)
- [perfluorooctane sulfonic acid co-treated with Inulin] results in decreased expression of DYNLT1F mRNA (PMID 36331819)
- [perfluorooctane sulfonic acid co-treated with Inulin] results in decreased expression of DYRK2 mRNA (PMID 36331819)
- [perfluorooctane sulfonic acid co-treated with Inulin] results in increased expression of E2F1 mRNA (PMID 36331819)
- [perfluorooctane sulfonic acid co-treated with Inulin] results in increased expression of E2F3 mRNA (PMID 36331819)
- [perfluorooctane sulfonic acid co-treated with Inulin] results in increased expression of EAF1 mRNA (PMID 36331819)
- [perfluorooctane sulfonic acid co-treated with Inulin] results in increased expression of EARS2 mRNA (PMID 36331819)
- [perfluorooctane sulfonic acid co-treated with Inulin] results in decreased expression of EBF1 mRNA (PMID 36331819)
- [perfluorooctane sulfonic acid co-treated with Inulin] results in increased expression of EBPL mRNA (PMID 36331819)
- [perfluorooctane sulfonic acid co-treated with Inulin] results in decreased expression of ECE1 mRNA (PMID 36331819)
- [perfluorooctane sulfonic acid co-treated with Inulin] results in increased expression of ECH1 mRNA (PMID 36331819)
- [perfluorooctane sulfonic acid co-treated with Inulin] results in increased expression of ECHDC3 mRNA (PMID 36331819)
- [perfluorooctane sulfonic acid co-treated with Inulin] results in increased expression of ECI1 mRNA (PMID 36331819)
- [perfluorooctane sulfonic acid co-treated with Inulin] results in decreased expression of ECM1 mRNA (PMID 36331819)
- [perfluorooctane sulfonic acid co-treated with Inulin] results in decreased expression of EDC4 mRNA (PMID 36331819)
- [perfluorooctane sulfonic acid co-treated with Inulin] results in decreased expression of EDNRA mRNA (PMID 36331819)
- [perfluorooctane sulfonic acid co-treated with Inulin] results in decreased expression of EDNRB mRNA (PMID 36331819)
- [perfluorooctane sulfonic acid co-treated with Inulin] results in decreased expression of EDRF1 mRNA (PMID 36331819)
- [perfluorooctane sulfonic acid co-treated with Inulin] results in increased expression of EEF1B2 mRNA (PMID 36331819)
- [perfluorooctane sulfonic acid co-treated with Inulin] results in increased expression of EEF2KMT mRNA (PMID 36331819)
- [perfluorooctane sulfonic acid co-treated with Inulin] results in increased expression of EEPD1 mRNA (PMID 36331819)
- [perfluorooctane sulfonic acid co-treated with Inulin] results in decreased expression of EFCAB14 mRNA (PMID 36331819)
- [perfluorooctane sulfonic acid co-treated with Inulin] results in decreased expression of EGFR mRNA (PMID 36331819)
- [perfluorooctane sulfonic acid co-treated with Inulin] results in decreased expression of EGLN1 mRNA (PMID 36331819)
- [perfluorooctane sulfonic acid co-treated with Inulin] results in decreased expression of EGR1 mRNA (PMID 36331819)
- [perfluorooctane sulfonic acid co-treated with Inulin] results in decreased expression of EHF mRNA (PMID 36331819)
- [perfluorooctane sulfonic acid co-treated with Inulin] results in decreased expression of EI24 mRNA (PMID 36331819)
- [perfluorooctane sulfonic acid co-treated with Inulin] results in decreased expression of EID1 mRNA (PMID 36331819)
- [perfluorooctane sulfonic acid co-treated with Inulin] results in increased expression of EIF2B1 mRNA (PMID 36331819)
- [perfluorooctane sulfonic acid co-treated with Inulin] results in increased expression of EIF2B3 mRNA (PMID 36331819)
- [perfluorooctane sulfonic acid co-treated with Inulin] results in decreased expression of EIF2B5 mRNA (PMID 36331819)
- [perfluorooctane sulfonic acid co-treated with Inulin] results in increased expression of EIF3E mRNA (PMID 36331819)
- [perfluorooctane sulfonic acid co-treated with Inulin] results in increased expression of EIF4A2 mRNA (PMID 36331819)
- [perfluorooctane sulfonic acid co-treated with Inulin] results in increased expression of EIF4EBP1 mRNA (PMID 36331819)
- [perfluorooctane sulfonic acid co-treated with Inulin] results in decreased expression of EIF4G1 mRNA (PMID 36331819)
- [perfluorooctane sulfonic acid co-treated with Inulin] results in decreased expression of ELF3 mRNA (PMID 36331819)
- [perfluorooctane sulfonic acid co-treated with Inulin] results in decreased expression of ELL2 mRNA (PMID 36331819)
- [perfluorooctane sulfonic acid co-treated with Inulin] results in decreased expression of ELMO2 mRNA (PMID 36331819)
- [perfluorooctane sulfonic acid co-treated with Inulin] results in decreased expression of ELN mRNA (PMID 36331819)
- [perfluorooctane sulfonic acid co-treated with Inulin] results in decreased expression of ELOVL2 mRNA (PMID 36331819)
- [perfluorooctane sulfonic acid co-treated with Inulin] results in decreased expression of ELOVL5 mRNA (PMID 36331819)
- [perfluorooctane sulfonic acid co-treated with Inulin] results in increased expression of ELOVL6 mRNA (PMID 36331819)
- [perfluorooctane sulfonic acid co-treated with Inulin] results in decreased expression of ELOVL7 mRNA (PMID 36331819)
- [perfluorooctane sulfonic acid co-treated with Inulin] results in increased expression of EMC1 mRNA (PMID 36331819)
- [perfluorooctane sulfonic acid co-treated with Inulin] results in increased expression of EMC8 mRNA (PMID 36331819)
- [perfluorooctane sulfonic acid co-treated with Inulin] results in increased expression of EMC9 mRNA (PMID 36331819)
- [perfluorooctane sulfonic acid co-treated with Inulin] results in decreased expression of EMD mRNA (PMID 36331819)
- [perfluorooctane sulfonic acid co-treated with Inulin] results in decreased expression of EMP1 mRNA (PMID 36331819)
- [perfluorooctane sulfonic acid co-treated with Inulin] results in decreased expression of EMP2 mRNA (PMID 36331819)
- [perfluorooctane sulfonic acid co-treated with Inulin] results in decreased expression of ENAH mRNA (PMID 36331819)
- [perfluorooctane sulfonic acid co-treated with Inulin] results in increased expression of ENGASE mRNA (PMID 36331819)
- [perfluorooctane sulfonic acid co-treated with Inulin] results in decreased expression of ENHO mRNA (PMID 36331819)
- [perfluorooctane sulfonic acid co-treated with Inulin] results in decreased expression of ENO1 mRNA (PMID 36331819)
- [perfluorooctane sulfonic acid co-treated with Inulin] results in decreased expression of ENOX2 mRNA (PMID 36331819)
- [perfluorooctane sulfonic acid co-treated with Inulin] results in decreased expression of ENPEP mRNA (PMID 36331819)
- [perfluorooctane sulfonic acid co-treated with Inulin] results in decreased expression of ENPP1 mRNA (PMID 36331819)
- [perfluorooctane sulfonic acid co-treated with Inulin] results in decreased expression of ENPP4 mRNA (PMID 36331819)
- [perfluorooctane sulfonic acid co-treated with Inulin] results in increased expression of ENTPD5 mRNA (PMID 36331819)
- [perfluorooctane sulfonic acid co-treated with Inulin] results in decreased expression of ENTPD8 mRNA (PMID 36331819)
- [perfluorooctane sulfonic acid co-treated with Inulin] results in decreased expression of EPB41 mRNA (PMID 36331819)
- [perfluorooctane sulfonic acid co-treated with Inulin] results in decreased expression of EPCAM mRNA (PMID 36331819)
- [perfluorooctane sulfonic acid co-treated with Inulin] results in decreased expression of EPHA2 mRNA (PMID 36331819)
- [perfluorooctane sulfonic acid co-treated with Inulin] results in decreased expression of EPHB2 mRNA (PMID 36331819)
- [perfluorooctane sulfonic acid co-treated with Inulin] results in decreased expression of EPHB4 mRNA (PMID 36331819)
- [perfluorooctane sulfonic acid co-treated with Inulin] results in increased expression of EPHX1 mRNA (PMID 36331819)
- [perfluorooctane sulfonic acid co-treated with Inulin] results in decreased expression of EPN3 mRNA (PMID 36331819)
- [perfluorooctane sulfonic acid co-treated with Inulin] results in decreased expression of EPOP mRNA (PMID 36331819)
- [perfluorooctane sulfonic acid co-treated with Inulin] results in increased expression of ERBIN mRNA (PMID 36331819)
- [perfluorooctane sulfonic acid co-treated with Inulin] results in increased expression of ERCC3 mRNA (PMID 36331819)
- [perfluorooctane sulfonic acid co-treated with Inulin] results in decreased expression of ERI1 mRNA (PMID 36331819)
- [perfluorooctane sulfonic acid co-treated with Inulin] results in decreased expression of ERRFI1 mRNA (PMID 36331819)
- [perfluorooctane sulfonic acid co-treated with Inulin] results in increased expression of ESD mRNA (PMID 36331819)
- [perfluorooctane sulfonic acid co-treated with Inulin] results in decreased expression of ESPN mRNA (PMID 36331819)
- [perfluorooctane sulfonic acid co-treated with Inulin] results in decreased expression of ESR1 mRNA (PMID 36331819)
- [perfluorooctane sulfonic acid co-treated with Inulin] results in increased expression of ESRRB mRNA (PMID 36331819)
- [perfluorooctane sulfonic acid co-treated with Inulin] results in increased expression of ESRRG mRNA (PMID 36331819)
- [perfluorooctane sulfonic acid co-treated with Inulin] results in increased expression of ETFBKMT mRNA (PMID 36331819)
- [perfluorooctane sulfonic acid co-treated with Inulin] results in decreased expression of ETFDH mRNA (PMID 36331819)
- [perfluorooctane sulfonic acid co-treated with Inulin] results in increased expression of ETHE1 mRNA (PMID 36331819)
- [perfluorooctane sulfonic acid co-treated with Inulin] results in decreased expression of ETNPPL mRNA (PMID 36331819)
- [perfluorooctane sulfonic acid co-treated with Inulin] results in decreased expression of ETS2 mRNA (PMID 36331819)
- [perfluorooctane sulfonic acid co-treated with Inulin] results in decreased expression of ETV5 mRNA (PMID 36331819)
- [perfluorooctane sulfonic acid co-treated with Inulin] results in decreased expression of EVC2 mRNA (PMID 36331819)
- [perfluorooctane sulfonic acid co-treated with Inulin] results in decreased expression of EXD2 mRNA (PMID 36331819)
- [perfluorooctane sulfonic acid co-treated with Inulin] results in increased expression of EXOSC2 mRNA (PMID 36331819)
- [perfluorooctane sulfonic acid co-treated with Inulin] results in increased expression of EXOSC5 mRNA (PMID 36331819)
- [perfluorooctane sulfonic acid co-treated with Inulin] results in increased expression of EXOSC8 mRNA (PMID 36331819)
- [perfluorooctane sulfonic acid co-treated with Inulin] results in decreased expression of EXPH5 mRNA (PMID 36331819)
- [perfluorooctane sulfonic acid co-treated with Inulin] results in decreased expression of EZR mRNA (PMID 36331819)
- [perfluorooctane sulfonic acid co-treated with Inulin] results in decreased expression of F11 mRNA (PMID 36331819)
- [perfluorooctane sulfonic acid co-treated with Inulin] results in decreased expression of F11R mRNA (PMID 36331819)
- [perfluorooctane sulfonic acid co-treated with Inulin] results in decreased expression of F13A1 mRNA (PMID 36331819)
- [perfluorooctane sulfonic acid co-treated with Inulin] results in decreased expression of F2 mRNA (PMID 36331819)
- [perfluorooctane sulfonic acid co-treated with Inulin] results in increased expression of F2R mRNA (PMID 36331819)
- [perfluorooctane sulfonic acid co-treated with Inulin] results in decreased expression of F9 mRNA (PMID 36331819)
- [perfluorooctane sulfonic acid co-treated with Inulin] results in decreased expression of FABP2 mRNA (PMID 36331819)
- [perfluorooctane sulfonic acid co-treated with Inulin] results in increased expression of FABP4 mRNA (PMID 36331819)
- [perfluorooctane sulfonic acid co-treated with Inulin] results in decreased expression of FABP5 mRNA (PMID 36331819)
- [perfluorooctane sulfonic acid co-treated with Inulin] results in decreased expression of FADS2 mRNA (PMID 36331819)
- [perfluorooctane sulfonic acid co-treated with Inulin] results in increased expression of FAHD2A mRNA (PMID 36331819)
- [perfluorooctane sulfonic acid co-treated with Inulin] results in decreased expression of FAM107A mRNA (PMID 36331819)
- [perfluorooctane sulfonic acid co-treated with Inulin] results in decreased expression of FAM122B mRNA (PMID 36331819)
- [perfluorooctane sulfonic acid co-treated with Inulin] results in increased expression of FAM129B mRNA (PMID 36331819)
- [perfluorooctane sulfonic acid co-treated with Inulin] results in increased expression of FAM136A mRNA (PMID 36331819)
- [perfluorooctane sulfonic acid co-treated with Inulin] results in decreased expression of FAM161A mRNA (PMID 36331819)
- [perfluorooctane sulfonic acid co-treated with Inulin] results in decreased expression of FAM168A mRNA (PMID 36331819)
- [perfluorooctane sulfonic acid co-treated with Inulin] results in decreased expression of FAM20A mRNA (PMID 36331819)
- [perfluorooctane sulfonic acid co-treated with Inulin] results in decreased expression of FAM20C mRNA (PMID 36331819)
- [perfluorooctane sulfonic acid co-treated with Inulin] results in increased expression of FAM210A mRNA (PMID 36331819)
- [perfluorooctane sulfonic acid co-treated with Inulin] results in decreased expression of FAM210B mRNA (PMID 36331819)
- [perfluorooctane sulfonic acid co-treated with Inulin] results in decreased expression of FAM222A mRNA (PMID 36331819)
- [perfluorooctane sulfonic acid co-treated with Inulin] results in decreased expression of FAM222B mRNA (PMID 36331819)
- [perfluorooctane sulfonic acid co-treated with Inulin] results in increased expression of FAM227A mRNA (PMID 36331819)
- [perfluorooctane sulfonic acid co-treated with Inulin] results in increased expression of FAM241B mRNA (PMID 36331819)
- [perfluorooctane sulfonic acid co-treated with Inulin] results in increased expression of FAM32A mRNA (PMID 36331819)
- [perfluorooctane sulfonic acid co-treated with Inulin] results in increased expression of FAM47E mRNA (PMID 36331819)
- [perfluorooctane sulfonic acid co-treated with Inulin] results in decreased expression of FAM81A mRNA (PMID 36331819)
- [perfluorooctane sulfonic acid co-treated with Inulin] results in decreased expression of FAM83A mRNA (PMID 36331819)
- [perfluorooctane sulfonic acid co-treated with Inulin] results in increased expression of FAM83F mRNA (PMID 36331819)
- [perfluorooctane sulfonic acid co-treated with Inulin] results in decreased expression of FANCB mRNA (PMID 36331819)
- [perfluorooctane sulfonic acid co-treated with Inulin] results in decreased expression of FARP1 mRNA (PMID 36331819)
- [perfluorooctane sulfonic acid co-treated with Inulin] results in increased expression of FARS2 mRNA (PMID 36331819)
- [perfluorooctane sulfonic acid co-treated with Inulin] results in decreased expression of FBLIM1 mRNA (PMID 36331819)
- [perfluorooctane sulfonic acid co-treated with Inulin] results in decreased expression of FBLN1 mRNA (PMID 36331819)
- [perfluorooctane sulfonic acid co-treated with Inulin] results in decreased expression of FBLN5 mRNA (PMID 36331819)
- [perfluorooctane sulfonic acid co-treated with Inulin] results in decreased expression of FBN1 mRNA (PMID 36331819)
- [perfluorooctane sulfonic acid co-treated with Inulin] results in decreased expression of FBP1 mRNA (PMID 36331819)
- [perfluorooctane sulfonic acid co-treated with Inulin] results in increased expression of FBXL5 mRNA (PMID 36331819)
- [perfluorooctane sulfonic acid co-treated with Inulin] results in decreased expression of FBXL7 mRNA (PMID 36331819)
- [perfluorooctane sulfonic acid co-treated with Inulin] results in increased expression of FBXO21 mRNA (PMID 36331819)
- [perfluorooctane sulfonic acid co-treated with Inulin] results in decreased expression of FBXO33 mRNA (PMID 36331819)
- [perfluorooctane sulfonic acid co-treated with Inulin] results in decreased expression of FBXO34 mRNA (PMID 36331819)
- [perfluorooctane sulfonic acid co-treated with Inulin] results in increased expression of FBXO36 mRNA (PMID 36331819)
- [perfluorooctane sulfonic acid co-treated with Inulin] results in increased expression of FBXO6 mRNA (PMID 36331819)
- [perfluorooctane sulfonic acid co-treated with Inulin] results in increased expression of FBXW9 mRNA (PMID 36331819)
- [perfluorooctane sulfonic acid co-treated with Inulin] results in increased expression of FDPS mRNA (PMID 36331819)
- [perfluorooctane sulfonic acid co-treated with Inulin] results in increased expression of FDX1 mRNA (PMID 36331819)
- [perfluorooctane sulfonic acid co-treated with Inulin] results in decreased expression of FENDRR mRNA (PMID 36331819)
- [perfluorooctane sulfonic acid co-treated with Inulin] results in decreased expression of FERMT2 mRNA (PMID 36331819)
- [perfluorooctane sulfonic acid co-treated with Inulin] results in increased expression of FEZ2 mRNA (PMID 36331819)
- [perfluorooctane sulfonic acid co-treated with Inulin] results in decreased expression of FGA mRNA (PMID 36331819)
- [perfluorooctane sulfonic acid co-treated with Inulin] results in decreased expression of FGD6 mRNA (PMID 36331819)
- [perfluorooctane sulfonic acid co-treated with Inulin] results in decreased expression of FGF21 mRNA (PMID 36331819)
- [perfluorooctane sulfonic acid co-treated with Inulin] results in decreased expression of FGFR1 mRNA (PMID 36331819)
- [perfluorooctane sulfonic acid co-treated with Inulin] results in decreased expression of FGFR2 mRNA (PMID 36331819)
- [perfluorooctane sulfonic acid co-treated with Inulin] results in decreased expression of FGFR3 mRNA (PMID 36331819)
- [perfluorooctane sulfonic acid co-treated with Inulin] results in decreased expression of FGFR4 mRNA (PMID 36331819)
- [perfluorooctane sulfonic acid co-treated with Inulin] results in increased expression of FGFRL1 mRNA (PMID 36331819)
- [perfluorooctane sulfonic acid co-treated with Inulin] results in decreased expression of FGG mRNA (PMID 36331819)
- [perfluorooctane sulfonic acid co-treated with Inulin] results in decreased expression of FGL1 mRNA (PMID 36331819)
- [perfluorooctane sulfonic acid co-treated with Inulin] results in decreased expression of FH1 mRNA (PMID 36331819)
- [perfluorooctane sulfonic acid co-treated with Inulin] results in decreased expression of FHIP2A mRNA (PMID 36331819)
- [perfluorooctane sulfonic acid co-treated with Inulin] results in increased expression of FHIT mRNA (PMID 36331819)
- [perfluorooctane sulfonic acid co-treated with Inulin] results in decreased expression of FHL2 mRNA (PMID 36331819)
